Subunit: SLC2A1
Organism: Homo sapiens

Complexes listed under this subunit:
Glucose transporter complex 1: SLC2A1 [ComplexPortal; PMID 15449578, 14755292, 1429721]